Pathway figure: Tracing Lipid Metabolism by Alkyne Lipids and Mass Spectrometry: The State of the Art
Paper: Tracing Lipid Metabolism by Alkyne Lipids and Mass Spectrometry: The State of the Art. Lars Kuerschner, et al. Front Mol Biosci. 2022;9:880559. PMC9163959, F5
Automatic matches of the figure's words to Mus musculus gene names (unchecked): fa, mc, Cpt2, Crat

Caption: Analysis of hepatic lipid catabolism with alkyne FA tracers. Using alkyne long-chain (LC) and medium-chain (MC) FAs, their different handling in the catabolic pathway of primary mouse hepatocytes was studied. Upon uptake, both FAs follow the pathway (left) with FA activation to an acyl-CoA, conversion to the corresponding acyl-CAR, transport into mitochondria, and regeneration of the acyl-CoA inside the mitochondria. These steps are governed by acyl-CoA synthetases (ACS), carnitine palmitoyltransferase 1 (CPT1), carnitine-acylcarnitine-translocase (CACT), and CPT2, respectively. When triacsin C or teglicar inhibit the cytosolic steps, only MCFAs can enter the mitochondria in the unesterified form, before activation by a mitochondrial ACS (that appears unaffected by triacsin C). In the mitochondrial matrix, these preparatory steps are followed by the actual β-oxidation cycle. This sequence of enzymatic reactions does not proceed completely successively for a single FA molecule but rather generates a pool of intermediates that is sufficiently long-lived to be accessible for CPT2 or carnitine acetyltransferase (CrAT) to generate shortened acyl-CARs that are released from the mitochondria to the cytosol (right). There, they undergo transesterification, forming acyl-CoA for various metabolic pathways, including secretion from cells. Of note, facilitated by an unidentified transporter, hepatocytes also secrete the shortened acyl-CARs. These metabolites may also fulfill a signaling function as they carry information about the metabolic status of this major β-oxidizing tissue, ref. ().
